S9: Prolyl oligopeptidase
Class: enzyme

Members:
acylaminoacyl-peptide hydrolase: APEH (acylaminoacyl-peptide hydrolase)
dipeptidyl peptidase 4: DPP4 (dipeptidyl peptidase 4)
dipeptidyl peptidase 8: DPP8 (dipeptidyl peptidase 8)
dipeptidyl peptidase 9: DPP9 (dipeptidyl peptidase 9)
fibroblast activation protein alpha: FAP (fibroblast activation protein alpha)
prolyl endopeptidase: PREP (prolyl endopeptidase)
prolyl endopeptidase like: PREPL (prolyl endopeptidase like)